EC 1.1.1.26: glyoxylate reductase (BRENDA) (part 1 of 2)
Reaction: glycolate + NAD+ = glyoxylate + NADH + H+
Class: Oxidoreductases > Acting on the CH-OH group of donors > With NAD+ or NADP+ as acceptor
Synonyms: GHPR, glycerate dehydrogenase, glycolate oxidase, glyoxylate reductase isoform 1, glyoxylate reductase/hydroxypyruvate reductase, glyoxylate/hydroxypyruvate reductase, glyoxylic acid reductase, GLYR1, GLYR2, GRHPR, GxrA, HPR1, NADH-dependent glyoxylate reductase, NADH-glyoxylate reductase, reductase, glyoxylate, SSO3187, succinic semialdehyde/glyoxylate reductase
BRENDA pathways: CO2 fixation in Crenarchaeota; glutamate and glutamine metabolism; glycolate and glyoxylate degradation; serine metabolism
KEGG pathways: Biosynthesis of secondary metabolites; Butanoate metabolism; Glycine, serine and threonine metabolism; Glyoxylate and dicarboxylate metabolism; Methane metabolism; Microbial metabolism in diverse environments; Phenylalanine metabolism; Tropane, piperidine and pyridine alkaloid biosynthesis
MetaCyc pathways: 3-hydroxypropanoate/4-hydroxybutanate cycle; 4-aminobutanoate degradation IV; D-xylose degradation IV; L-arabinose degradation IV; L-phenylalanine degradation IV (mammalian, via side chain); L-phenylalanine degradation VI (reductive Stickland reaction); L-serine biosynthesis II; crotonyl-CoA/ethylmalonyl-CoA/hydroxybutyryl-CoA cycle (engineered); formaldehyde assimilation I (serine pathway); photorespiration I; photorespiration II; photorespiration III; tropane alkaloids biosynthesis

Protein:
- Pseudomonas fluorescens, Rattus norvegicus, Sinapis alba, Homo sapiens, Pisum sativum, Cyanophora paradoxa, Paracoccus sp., Arabidopsis thaliana [Hullin 1975, Suzuki 1973, Cerff 1973, Giafi 1998, Rumsby 1999, Givan 1992, Betsche 1992, Shinoda 2007, Hoover 2007]
- NADPH-dependent cytosolic termed GLYR1, and plastidial termed GLYR2 isoforms of succinic semialdehyde/glyoxylate reductase; Arabidopsis thaliana [Allan 2009]
- barley; Hordeum vulgare [Givan 1992]
- maize; Zea mays [Givan 1992]
- non-photosynthetic mutant; Euglena gracilis [Yokota 1981]
- parsley; Petroselinum crispum [Givan 1992]
- patients with primary hyperoxaluria type 2; Homo sapiens [Cregeen 2003]
- spinach; Spinacia oleracea [Zelitch 1955a, Bergmeyer 1974, Zelitch 1953, Givan 1992]
- strain CFN42, gene gxrA; Rhizobium etli, Rhizobium etli CFN 42 [Fauvart 2007]
- tobacco; Nicotiana tabacum [Zelitch 1955a, Zelitch 1955b, Givan 1992]
- GLYR1 (Q9LSV0); Arabidopsis thaliana [Ching 2012]
- GRHPR (Q9UBQ7); Homo sapiens [Pan 2013, Zong 2016]
- gyaR (Q9C4M5); Thermococcus litoralis, Thermococcus litoralis DSM 5473 [Ohshima 2001]
- HPR (Q9C9W5) (catalyzes reactions of EC 1.1.1.29 and EC 1.1.1.26); Arabidopsis thaliana [Liu 2020]
- HPR (Q9C9W5) (cf. EC 1.1.1.29); Arabidopsis thaliana [Hoover 2013]
- serA-2 (Q97U35); Saccharolobus solfataricus, Saccharolobus solfataricus P2 [Nunn 2010]

Reaction and mechanism:
- glycolate + NAD+ = glyoxylate + NADH + H+ (can convert L-lactate); Pisum sativum [Betsche 1992]

Natural substrates and products:
- both cytosolic GLYR1 and plastidial GLYR2 catalyse the essentially irreversible, NADPH-based conversion of glyoxylate into glycolate, and can be regulated by the NADPH/NADP ratio; Arabidopsis thaliana [Allan 2009]
- in the endosymbiont, a 3-phosphoglycerate dehydrogenase exhibits glyoxylate/hydroxypyruvate reductase activity, substrate specificity, overview; Rhizobium etli, Rhizobium etli CFN 42 [Fauvart 2007]
- the recombinant AtHPR1 prefers prefers NADH over NADPH and hydroxypyruvate over glyoxylate. Isozyme AtHPR1 also converts glyoxylate to glycolate, albeit with much lower catalytic efficiency than for hydroxypyruvate; Arabidopsis thaliana [Hoover 2013]
- glycolate + NAD+ -> glyoxylate + NADH + H+; Thermococcus litoralis, Thermococcus litoralis DSM 5473 [Ohshima 2001]
- glycolate + NAD+ <=> glyoxylate + NADH; Spinacia oleracea, Pisum sativum, Cyanophora paradoxa [Givan 1992, Betsche 1992]
- glycolate + NAD+ <=> glyoxylate + NADH + H+; Arabidopsis thaliana, Homo sapiens [Ching 2012, Hoover 2013, Zong 2016]
- glycolate + NADP+ <=> glyoxylate + NADPH + H+; Arabidopsis thaliana [Ching 2012]
- glyoxylate + NADH <=> glycolate + NAD+; Spinacia oleracea, Pisum sativum, Cyanophora paradoxa [Givan 1992, Betsche 1992]
- glyoxylate + NADH => glycolate + NAD+ (GxrA); Rhizobium etli, Rhizobium etli CFN 42 [Fauvart 2007]
- glyoxylate + NADPH + H+ => glycolate + NADP+; Arabidopsis thaliana [Allan 2009]
- hydroxypyruvate + NADH <=> D-glycerate + NAD+; Pisum sativum, Cyanophora paradoxa [Givan 1992, Betsche 1992]
- hydroxypyruvate + NADH <=> D-glycerate + NAD+ (located exclusively in the peroxisomes, prefers NAD+/NADH); Spinacia oleracea, Petroselinum crispum [Givan 1992]
- phenylpyruvate + NADH => phenyllactate + NAD+ (GxrA); Rhizobium etli, Rhizobium etli CFN 42 [Fauvart 2007]
- succinic semialdehyde + NADPH + H+ => 4-hydroxybutyrate + NADP+ (succinic semialdehyde-dependent GLYR activity potentially occurs in planta, despite the fact that glyoxylate is the preferred substrate in vitro); Arabidopsis thaliana [Allan 2009]

Substrates and products:
- no activity of GxrA with 2-oxoglutarate, 2-oxo-D-gluconate, and indole in the reductive direction, as well as with glycolate, D-phenyllactate, and D-gluconate in the oxidative direction; Rhizobium etli, Rhizobium etli CFN 42 [Fauvart 2007]
- no activity with: pyruvate, 2-oxobutyrate, acetaldehyde, oxaloacetate, 2-oxoglutarate; Spinacia oleracea [Bergmeyer 1974]
- the enzyme prefers succinic semialdehyde 100fold to formaldehyde, acetaldehyde, butyraldehyde, 2-carboxybenzaldehyde, glyoxal, methylglyoxal, phenylglyoxal, and phenylglyoxylate; Arabidopsis thaliana [Hoover 2007]
- 2-oxobutyrate + NADH -> isovalerate + NAD+ (GxrA); Rhizobium etli [Fauvart 2007]
- glyoxylate + NADH + H+ -> glycolate + NAD+; Saccharolobus solfataricus, Saccharolobus solfataricus P2, Arabidopsis thaliana [Nunn 2010, Liu 2020]
- glyoxylate + NADH + H+ -> glycolate + NAD+ (NADPH exhibits 7.5% of the activity compared to NADH); Thermococcus litoralis, Thermococcus litoralis DSM 5473 [Ohshima 2001]
- glyoxylate + NADH -> glycolate + NAD+ (a E141N/Q313E mutant formate dehydrogenase shows glyoxylate reductase activity improved through enhancement of the hydrogen transfer step in the catalytic process, overview); Paracoccus sp. [Shinoda 2007]
- glyoxylate + NADH <=> glycolate + NAD+ (equilibrium is very far in direction of glycolate formation); Pseudomonas fluorescens, Euglena gracilis, Rattus norvegicus, Spinacia oleracea, Nicotiana tabacum, Sinapis alba, Pisum sativum, Cyanophora paradoxa [Hullin 1975, Yokota 1981, Suzuki 1973, Zelitch 1955a, Zelitch 1955b, Cerff 1973, Bergmeyer 1974, Zelitch 1953, Givan 1992, Betsche 1992]
- glyoxylate + NADPH + H+ <=> glycolate + NADP+; Homo sapiens [Giafi 1998]
- glyoxylate + NADPH + H+ => glycolate + NADP+ (preferred substrate); Arabidopsis thaliana [Allan 2009]
- glyoxylate + NADPH => glycolate + NADP+ (a recombinant gamma hydroxybutyrate dehydrogenase, EC 1.1.1.61, exhibits high glyoxylate reductase activity with a 250fold higher preference for glyoxylate than with succinic semialdehyde, via an essentially irreversible, NADPH-based mechanism, overview); Arabidopsis thaliana [Hoover 2007]
- hydroxypyruvate + NADH + H+ -> D-glycerate + NAD+ (reaction of EC 1.1.1.29); Arabidopsis thaliana [Liu 2020]
- hydroxypyruvate + NADH + H+ -> D-glycerate + NAD+ (the relative activity for hydroxypyruvate is one-quarter that of glyoxylate in the presence of NADH as an electron donor); Thermococcus litoralis, Thermococcus litoralis DSM 5473 [Ohshima 2001]
- hydroxypyruvate + NADH -> D-glycerate + NAD+ (GxrA); Rhizobium etli, Rhizobium etli CFN 42 [Fauvart 2007]
- hydroxypyruvate + NADH <=> D-glycerate + NAD+; Pseudomonas fluorescens, Spinacia oleracea, Petroselinum crispum [Hullin 1975, Bergmeyer 1974, Givan 1992]
- hydroxypyruvate + NADPH + H+ -> D-glycerate + NADP+ (reaction of EC 1.1.1.29, NADPH is a poor cofactor for wild-type); Arabidopsis thaliana [Liu 2020]

Cofactors:
- NADPH cannot replace NADH; Spinacia oleracea [Bergmeyer 1974]
- NAD+; Pseudomonas fluorescens, Euglena gracilis, Rattus norvegicus, Spinacia oleracea, Nicotiana tabacum, Sinapis alba, Pisum sativum, Arabidopsis thaliana, Homo sapiens [Hullin 1975, Yokota 1981, Suzuki 1973, Zelitch 1955a, Zelitch 1955b, Cerff 1973, Givan 1992, Betsche 1992, Ching 2012, Hoover 2013, Zong 2016]
- NAD+ (can also utilize NADP+ or O2 (reduction to H2O2) as cofactors); Cyanophora paradoxa [Betsche 1992]
- NAD+ (enzyme of peroxisomes and chloroplasts prefer NAD+, enzymes of the cytosol prefer NADP+); Spinacia oleracea [Givan 1992]
- NADH; Pseudomonas fluorescens, Euglena gracilis, Rattus norvegicus, Spinacia oleracea, Nicotiana tabacum, Sinapis alba, Pisum sativum, Paracoccus sp., Saccharolobus solfataricus, Arabidopsis thaliana, Homo sapiens [Hullin 1975, Yokota 1981, Suzuki 1973, Zelitch 1955a, Zelitch 1955b, Cerff 1973, Givan 1992, Betsche 1992, Shinoda 2007, Nunn 2010, Ching 2012, Hoover 2013, Zong 2016, Liu 2020]
- NADH (NADPH exhibits rather low activity as an electron donor compared with NADH); Thermococcus litoralis [Ohshima 2001]
- NADH (can also utilize NADPH or O2 (reduction to H2O2) as cofactors); Cyanophora paradoxa [Betsche 1992]
- NADH (enzyme of peroxisomes and chloroplasts prefer NADH, enzymes of the cytosol prefer NADPH); Spinacia oleracea [Givan 1992]
- NADH (is not replacable by NADPH with GxrA); Rhizobium etli [Fauvart 2007]
- NADP+; Arabidopsis thaliana [Allan 2009, Ching 2012]
- NADPH; Arabidopsis thaliana [Hoover 2007, Allan 2009, Ching 2012]
- NADPH (NADPH is a poor cofactor for wild-type); Arabidopsis thaliana [Liu 2020]

Inhibitors (-):
- a significant effect on the activity is not observed with 1 mM EDTA, 1 mM iodoacetate and 1 mM 2-mercaptoethanol; Thermococcus litoralis [Ohshima 2001]
- 4-chloromercuribenzoate (1 mM, 95% inhibition); Thermococcus litoralis [Ohshima 2001]
- Acetohydroxamate (inhibits only the cytosolic enzyme type with preference for glyoxylate as substrate); Pisum sativum, Spinacia oleracea [Givan 1992, Betsche 1992]
- CuCl2 (1 mM, 66% inhibition); Thermococcus litoralis [Ohshima 2001]
- dithiothreitol (1 mM, 50% inhibition); Thermococcus litoralis [Ohshima 2001]
- HgCl2 (1 mM, complete inhibition); Thermococcus litoralis [Ohshima 2001]
- MOPS buffer (50 mM at acidic and alkaline pH); Cyanophora paradoxa [Betsche 1992]
- oxalate (inhibits only the cytosolic enzyme type with preference for hydroxypyruvate as substrate); Pisum sativum, Spinacia oleracea [Givan 1992, Betsche 1992]
- Oxo acids; Pseudomonas fluorescens [Hullin 1975]
- p-chloromercuribenzoate; Pseudomonas fluorescens, Nicotiana tabacum [Hullin 1975, Zelitch 1955a]
- phenylhydrazine; Nicotiana tabacum [Zelitch 1955a]
- Semicarbazide; Nicotiana tabacum [Zelitch 1955a]
- Tartronate (inhibits only the cytosolic enzyme type with preference for hydroxypyruvate as substrate); Pisum sativum, Spinacia oleracea [Givan 1992, Betsche 1992]

KM:
- 0.0026 mM for NADPH (pH 7.8, 22°C, recombinant His6-tagged enzyme); Arabidopsis thaliana [Hoover 2007]
- 0.0045 mM for glyoxylate (pH 7.8, 22°C, recombinant His6-tagged enzyme); Arabidopsis thaliana [Hoover 2007]
- 0.0058 mM for NADH (mutant T335D, pH 6.2, 25°C); Arabidopsis thaliana [Liu 2020]
- 0.01 mM for NADH (mutant T335A, pH 6.2, 25°C); Arabidopsis thaliana [Liu 2020]
- 0.01 mM for NADH (wild-type, pH 6.2, 25°C); Arabidopsis thaliana [Liu 2020]
- 0.067 mM for NADH (pH 6.5, 50°C); Thermococcus litoralis [Ohshima 2001]
- 0.07-0.11 mM for glyoxylate (NADPH, cytosolic enzyme); Spinacia oleracea [Givan 1992]
- 0.07-0.12 mM for Hydroxypyruvate (NADH, peroxisomal enzyme type with preference for hydroxypyruvate and NADH as substrates); Spinacia oleracea [Givan 1992]
- 0.1 mM for NADH (pH 7.5, 70°C, recombinant enzyme and native enzyme from xylose-grown cell extract); Saccharolobus solfataricus [Nunn 2010]
- 0.271 mM for NADPH (mutant T335D, pH 6.2, 25°C); Arabidopsis thaliana [Liu 2020]
- 0.353 mM for NADPH (wild-type, pH 6.2, 25°C); Arabidopsis thaliana [Liu 2020]
- 0.408 mM for NADPH (mutant T335A, pH 6.2, 25°C); Arabidopsis thaliana [Liu 2020]
- 0.73 mM for glyoxylate (pH 6.5, 50°C); Thermococcus litoralis [Ohshima 2001]
- 0.8 mM for Hydroxypyruvate (NADPH, cytosolic enzyme type with preference for hydroxypyruvate and NADPH as substrates); Spinacia oleracea [Givan 1992]
- 0.8 mM for phenylpyruvate (pH 7.0, 37°C); Rhizobium etli [Fauvart 2007]
- 1.1 mM for glyoxylate (NADPH, cytosolic enzyme type with preference for hydroxypyruvate as substrate); Spinacia oleracea [Givan 1992]
- 1.25 mM for glyoxylate (NADPH); Homo sapiens [Giafi 1998]
- 1.3 mM for Hydroxypyruvate (pH 6.5, 50°C); Thermococcus litoralis [Ohshima 2001]
- 10-25 mM for glyoxylate (NADH, peroxisomal enzyme type with preference for hydroxypyruvate and NADH as substrates); Spinacia oleracea [Givan 1992]
- 15.195 mM for glyoxylate (mutant T335A, cosubstrate NADH, pH 6.2, 25°C); Arabidopsis thaliana [Liu 2020]
- 16.589 mM for glyoxylate (mutant T335A, cosubstrate NADPH, pH 6.2, 25°C); Arabidopsis thaliana [Liu 2020]
- 17.366 mM for glyoxylate (wild-type, cosubstrate NADH, pH 6.2, 25°C); Arabidopsis thaliana [Liu 2020]
- 17.996 mM for glyoxylate (wild-type, cosubstrate NADPH, pH 6.2, 25°C); Arabidopsis thaliana [Liu 2020]
- 18.011 mM for glyoxylate (mutant T335D, cosubstrate NADPH, pH 6.2, 25°C); Arabidopsis thaliana [Liu 2020]
- 2.5 mM for glyoxylate (pH 7.0, 37°C); Rhizobium etli [Fauvart 2007]
- 40 mM for 2-oxobutyrate (pH 7.0, 37°C); Rhizobium etli [Fauvart 2007]
- 5 mM for glyoxylate (pH 7.5, 70°C, recombinant enzyme and native enzyme from xylose-grown cell extract); Saccharolobus solfataricus [Nunn 2010]
- 6.8 mM for Hydroxypyruvate (pH 7.0, 37°C); Rhizobium etli [Fauvart 2007]
- 7.4 mM for glyoxylate (pH 7.0, 30°C, recombinant E141N/Q313E mutant formate dehydrogenase); Paracoccus sp. [Shinoda 2007]
- 9.727 mM for glyoxylate (mutant T335D, cosubstrate NADH, pH 6.2, 25°C); Arabidopsis thaliana [Liu 2020]

kcat:
- 0.25 s-1 for Hydroxypyruvate (pH 7.0, 37°C); Rhizobium etli [Fauvart 2007]
- 0.37 s-1 for phenylpyruvate (pH 7.0, 37°C); Rhizobium etli [Fauvart 2007]
- 0.5 s-1 for 2-oxobutyrate (pH 7.0, 37°C); Rhizobium etli [Fauvart 2007]
- 0.52 s-1 for glyoxylate (mutant T335A, cosubstrate NADPH, pH 6.2, 25°C); Arabidopsis thaliana [Liu 2020]
- 0.56 s-1 for glyoxylate (wild-type, cosubstrate NADPH, pH 6.2, 25°C); Arabidopsis thaliana [Liu 2020]
- 0.56 s-1 for NADPH (wild-type, pH 6.2, 25°C); Arabidopsis thaliana [Liu 2020]
- 0.62 s-1 for NADPH (mutant T335A, pH 6.2, 25°C); Arabidopsis thaliana [Liu 2020]
- 0.85 s-1 for NADPH (mutant T335D, pH 6.2, 25°C); Arabidopsis thaliana [Liu 2020]
- 0.92 s-1 for glyoxylate (mutant T335D, cosubstrate NADPH, pH 6.2, 25°C); Arabidopsis thaliana [Liu 2020]
- 1.35 s-1 for glyoxylate (pH 7.0, 37°C); Rhizobium etli [Fauvart 2007]
- 13 s-1 for glyoxylate (pH 7.8, 22°C, recombinant His6-tagged enzyme); Arabidopsis thaliana [Hoover 2007]
- 2.3 s-1 for glyoxylate (pH 7.0, 30°C, recombinant E141N/Q313E mutant formate dehydrogenase); Paracoccus sp. [Shinoda 2007]
- 59 s-1 for glyoxylate (mutant T335A, cosubstrate NADH, pH 6.2, 25°C); Arabidopsis thaliana [Liu 2020]
- 60 s-1 for NADH (mutant T335A, pH 6.2, 25°C); Arabidopsis thaliana [Liu 2020]
- 62 s-1 for NADH (wild-type, pH 6.2, 25°C); Arabidopsis thaliana [Liu 2020]
- 68 s-1 for glyoxylate (wild-type, cosubstrate NADH, pH 6.2, 25°C); Arabidopsis thaliana [Liu 2020]
- 75 s-1 for glyoxylate (mutant T335D, cosubstrate NADH, pH 6.2, 25°C); Arabidopsis thaliana [Liu 2020]
- 8.1 s-1 for NADPH (pH 7.8, 22°C, recombinant His6-tagged enzyme); Arabidopsis thaliana [Hoover 2007]
- 91 s-1 for NADH (mutant T335D, pH 6.2, 25°C); Arabidopsis thaliana [Liu 2020]

Specific activity:
- 0.032 µmol/min/mg (0.5 mM NADPH); Pisum sativum [Betsche 1992]
- 0.033 µmol/min/mg; Spinacia oleracea [Bergmeyer 1974]
- 0.044 µmol/min/mg (75 mM NADH); Cyanophora paradoxa [Betsche 1992]
- 0.05-0.23 µmol/min/mg (NADPH, cytosolic enzyme with preference for hydroxypyruvate as substrate); Spinacia oleracea [Givan 1992]
- 0.077 µmol/min/mg (0.5 mM NADH); Pisum sativum [Betsche 1992]
- 0.095 µmol/min/mg (0.5 mM NADPH); Cyanophora paradoxa [Betsche 1992]
- 0.096 µmol/min/mg (0.5 mM NADH); Cyanophora paradoxa [Betsche 1992]
- 0.11 µmol/min/mg (0.5 mM NADPH); Cyanophora paradoxa [Betsche 1992]
- 0.134 µmol/min/mg (0.5 mM NADH); Cyanophora paradoxa [Betsche 1992]
- 0.145 µmol/min/mg; Homo sapiens [Giafi 1998]
- 0.16 µmol/min/mg (0.5 mM NADPH); Pisum sativum [Betsche 1992]
- 0.205 µmol/min/mg (NADH); Pisum sativum [Betsche 1992]
- 0.3-1.5 µmol/min/mg (NADH, peroxisomal enzyme type with preference for hydroxypyruvate and NADH as substrates); Spinacia oleracea [Givan 1992]
- 0.738 µmol/min/mg (0.5 mM NADH); Pisum sativum [Betsche 1992]
- 44.5 µmol/min/mg (pH 6.5, 50°C); Thermococcus litoralis [Ohshima 2001]
- 5 µmol/min/mg; Pseudomonas fluorescens [Hullin 1975]
- 5.6 µmol/min/mg; Nicotiana tabacum [Zelitch 1955a]
- 7 µmol/min/mg; Pseudomonas fluorescens [Hullin 1975]
- 7.28 µmol/min/mg (purified recombinant His6-tagged enzyme); Arabidopsis thaliana [Hoover 2007]
- 9.1 µmol/min/mg; Nicotiana tabacum [Zelitch 1955b]

Function:
- due to the glutamate at the -1 position, GLYR1 C-terminal tripeptide, -SRE, does not function as a type 1 peroxisomal targeting signal, PTS1. GLYR1 is not relocalized from the cytosol to peroxisomes in response to abiotic stress; Arabidopsis thaliana [Ching 2012]
- evolution (the enzyme belongs to the beta-HAD (beta-hydroxyacid dehydrogenase) protein family. AtHPR2 and AtHPR3 are 45% identical to each other at the amino acid level, but only 19-25% identical to AtHPR1, the NADH-dependent form, and 8-9% identical to the AtGLYRs. None of the AtHPRs contains the active-site residues conserved in AtGLYR1 and AtGLYR2, indicating that the sites responsible for reducing glyoxylate differ greatly between the AtGLYRs and AtHPRs); Arabidopsis thaliana [Hoover 2013]
- malfunction (enzyme deficiency causes primary hyperoxaluria type 2); Homo sapiens [Pan 2013]
- malfunction (enzyme deficiency is the underlying cause of primary hyperoxaluria type 2 (PH2) and leads to increased urinary oxalate levels, formation of kidney stones and renal failure. Upregulation of glyoxylate reductase/hydroxypyruvate reductase (GRHPR) is associated with intestinal epithelial cells apoptosis in TNBS-induced experimental colitis, the phenomenon also occurs in patients with Crohn's disease. Overexpression of GRHPR is accompanied by active caspase-3 and cleaved poly ADP-ribose polymerase (PARP) accumulation. Knockdown of GRHPR inhibits the accumulation of active caspase-3 and cleaved PARP in TNF-alpha treated HT-29 cells); Homo sapiens [Zong 2016]
- metabolism (HPR1 phosphomimetic variant T335D exhibits reduced NADH-dependent hydroxypyruvate reductase activity but improved NADPH-dependent activity. Complementation of the Arabidopsis HPR1 mutant by either wild-type HPR1 or HPR1 nonphosphorylatable mutant T335A fully complements the photorespiratory growth phenotype of the HPR1 mutant in ambient air, whereas HPR1 T335D-containing HPR1 mutant plants remain smaller and have lower photosynthetic CO2 assimilation rates. These phenotypes were associated with subtle perturbations in the photorespiratory cycle of HPR1 T335D-complemented HPR1 mutant rosettes compared to all other HPR1-containing lines); Arabidopsis thaliana [Liu 2020]
- metabolism (glyoxylate reductase/hydroxypyruvate reductase (GRHPR) is a key enzyme in the glyoxylate cycle); Homo sapiens [Pan 2013]
- metabolism (the enzyme is involved in the glycolate metabolism, as well as the 4-hydroxybutyrate production and the GABA shunt pathway, overview); Arabidopsis thaliana [Allan 2009]
- physiological function (GLYR1 scavenges succinic semialdehyde and glyoxylate that escape from mitochondria and peroxisomes, respectively); Arabidopsis thaliana [Ching 2012]
- physiological function (human glyoxylate reductase/hydroxypyruvate reductase (GRHPR) is a D-2 hydroxy-acid dehydrogenase that plays a critical role in the removal of the metabolic by-product glyoxylate from the liver); Homo sapiens [Zong 2016]
- physiological function (succinic semialdehyde and glyoxylate are typically generated in leaves via two distinct metabolic pathways, 4-aminobutyrate and glycolate respectively. GLYR isozymes function in the detoxification of both aldehydes during stress and contribute to redox balance, overview); Arabidopsis thaliana [Allan 2009]

Expression:
- up-regulated (GLYR isozyme transcript levels increase under various stresses, such as cold and heat); Arabidopsis thaliana [Allan 2009]
- up-regulated (upregulation of glyoxylate reductase/hydroxypyruvate reductase (GRHPR) by trinitrobenzenesulphonic acid, which induces experimental colitis and intestinal epithelial cell apoptosis); Homo sapiens [Zong 2016]

Localisation:
- GLYR1 is not relocalized from the cytosol to peroxisomes in response to abiotic stress; Arabidopsis thaliana [Ching 2012]
- chloroplast (isozyme GLYR2); Arabidopsis thaliana [Allan 2009]
- chloroplast (utilizes NADH and NADPH equally); Spinacia oleracea, Pisum sativum [Givan 1992, Betsche 1992]
- cyanelle; Cyanophora paradoxa [Betsche 1992]
- cytosol; Hordeum vulgare [Givan 1992]
- cytosol (GLYR1 is exclusively located in the cytosol); Arabidopsis thaliana [Ching 2012]
- cytosol (NADP+/NADPH preferring type); Spinacia oleracea, Pisum sativum [Givan 1992, Betsche 1992]
- cytosol (isozyme GLYR1); Arabidopsis thaliana [Allan 2009]
- peroxisome; Hordeum vulgare, Arabidopsis thaliana [Givan 1992, Hoover 2013, Liu 2020]
- peroxisome (NAD+/NADH preferring type); Spinacia oleracea, Pisum sativum, Petroselinum crispum [Givan 1992, Betsche 1992]

Source tissue:
- GLYR activity is found at all developmental stages and in all tissues, and activity is generally higher in vegetative and reproductive organs than in roots; Arabidopsis thaliana [Allan 2009]
- immunohistochemic tissue expression analysis of GRHPR, overview. GRHPR shows a lower expression in tumor tissues than in nontumoral tissues. GRHPR is negatively correlated with Ki-67; Homo sapiens [Pan 2013]
- tissue-specific expression, overview; Arabidopsis thaliana [Hoover 2007]
- cell suspension culture; Arabidopsis thaliana [Ching 2012]
- cotyledon; Sinapis alba [Cerff 1973]
- culture condition:xylose-grown cell; Saccharolobus solfataricus [Nunn 2010]
- epithelium; Homo sapiens [Zong 2016]
- HEP-3B cell; Homo sapiens [Pan 2013]
- Hep-G2 cell; Homo sapiens [Pan 2013]
- hepatocellular carcinoma cell (enzyme GRHPR is lost in hepatocellular carcinoma (HCC) and proliferative HCC cells); Homo sapiens [Pan 2013]
- HL-7702 cell; Homo sapiens [Pan 2013]
- HT-29 cell (cultured with tumor necrosis factor alpha); Homo sapiens [Zong 2016]
- Huh-7 cell (GRHPR is reduced in proliferative Huh7 cells); Homo sapiens [Pan 2013]
- intestine; Homo sapiens [Zong 2016]
- kidney; Homo sapiens [Giafi 1998]
- leaf; Spinacia oleracea, Nicotiana tabacum, Pisum sativum, Zea mays, Arabidopsis thaliana [Zelitch 1955a, Zelitch 1955b, Zelitch 1953, Givan 1992, Betsche 1992, Hoover 2007, Allan 2009, Ching 2012, Liu 2020]
- leaf (mutant without cytosolic hydroxypyruvate-metabolizing activity); Hordeum vulgare [Givan 1992]
- liver; Rattus norvegicus, Homo sapiens [Suzuki 1973, Giafi 1998, Rumsby 1999, Cregeen 2003]
- root; Arabidopsis thaliana [Allan 2009]
- root (low activity); Arabidopsis thaliana [Hoover 2007]
- seedling; Arabidopsis thaliana [Ching 2012]
- SMMC-7721 cell; Homo sapiens [Pan 2013]

Variants:
- complementation of SSADH-deficient yeast with Arabidopsis thaliana GLYR1, the yeast then grows on 20 mM GABA as the sole nitrogen source and contains elevated levels of 4-hydroxybutyrate; Arabidopsis thaliana [Allan 2009]
- construction of a E141N/Q313E mutant formate dehydrogenase which gains glyoxylate reductase activity improved through enhancement of the hydrogen transfer step in the catalytic process, while the replacement induces no marked activity toward other 2-koxoacid substrates, and diminishes the enzyme's activity as to formate oxidation, substrate specificity and kinetic switch of the mutant, overview; Paracoccus sp. [Shinoda 2007]
- identification of point mutations and minor deletions resulting in primary hyperoxaluria type 2; Homo sapiens [Cregeen 2003]
- mutant lacking cytosolic hydroxypyruvate-metabolizing activity (HPR-1); Hordeum vulgare [Givan 1992]
- G165D (mutation identified in patient with primary hyperoxaluria type 2, about 1.5% residual enzymic activity, enzyme is unstable upon purification); Homo sapiens [Cregeen 2003]
- R302C (mutation identified in patient with primary hyperoxaluria type 2, about 5.6% residual enzymic activity, enzyme is unstable upon purification); Homo sapiens [Cregeen 2003]
- T335A (nonphosphorylatable variant); Arabidopsis thaliana [Liu 2020]
- T335D (phosphomimetic variant, exhibits reduced NADH-dependent hydroxypyruvate reductase activity while showing improved NADPH-dependent activity); Arabidopsis thaliana [Liu 2020]

Subunits:
- GLYR1 structure, molecular modelling, overview; Arabidopsis thaliana [Allan 2009]
- x * 33000-35000, recombinant His6-tagged enzyme, SDS-PAGE; Arabidopsis thaliana [Hoover 2007]
- dimer (2 * 37000, recombinant His-tagged enzyme, SDS-PAGE, 2 * 38420, recombinant His-tagged enzyme, MALDI-TOF mass spectrometry); Rhizobium etli [Fauvart 2007]
- dimer (2 * 38000, cytosolic enzyme with preference for hydroxypyruvate as substrate); Spinacia oleracea [Givan 1992]
- dimer (2 * 41000-44000, peroxisomal enzyme with preference for hydroxypyruvate as substrate); Euglena gracilis [Yokota 1981]
- homodimer (2 * 36807, calculated from sequence); Thermococcus litoralis [Ohshima 2001]
- homodimer (2 * 37000, SDS-PAGE); Thermococcus litoralis [Ohshima 2001]
- monomer (1 * 40000, SDS-PAGE); Homo sapiens [Rumsby 1999]
- tetramer (4 * 33000, cytosolic enzyme); Spinacia oleracea [Givan 1992]

Molecular weight:
- 125000 Da (cytosolic enzyme); Spinacia oleracea [Givan 1992]
- 180000 Da (thin-layer gel filtration); Pseudomonas fluorescens [Hullin 1975]
- 33000 Da (4 * 33000, cytosolic enzyme); Spinacia oleracea [Givan 1992]
- 36500-40000 Da (calculation from DNA sequence and non-denaturing PAGE); Homo sapiens [Rumsby 1999]
- 36807 Da (2 * 36807, calculated from sequence); Thermococcus litoralis [Ohshima 2001]
- 37000 Da (2 * 37000, SDS-PAGE); Thermococcus litoralis [Ohshima 2001]
- 37000 Da (2 * 37000, recombinant His-tagged enzyme, SDS-PAGE, 2 * 38420, recombinant His-tagged enzyme, MALDI-TOF mass spectrometry); Rhizobium etli [Fauvart 2007]
- 38000 Da (2 * 38000, cytosolic enzyme with preference for hydroxypyruvate as substrate); Spinacia oleracea [Givan 1992]
- 38420 Da (2 * 37000, recombinant His-tagged enzyme, SDS-PAGE, 2 * 38420, recombinant His-tagged enzyme, MALDI-TOF mass spectrometry); Rhizobium etli [Fauvart 2007]
- 40000 Da (1 * 40000, SDS-PAGE); Homo sapiens [Rumsby 1999]
- 70000 Da (cytosolic enzyme with preference for hydroxypyruvate as substrate); Spinacia oleracea [Givan 1992]
- 76000 Da (non-denaturimg gradient PAGE); Thermococcus litoralis [Ohshima 2001]
- 77200 Da (recombinant His-tagged enzyme, gel filtration); Rhizobium etli [Fauvart 2007]
- 90000 Da (peroxisomal enzyme with preference for hydroxypyruvate as substrate); Spinacia oleracea [Givan 1992]

References:
[Hullin 1975] Hullin, R.P. Glyoxylate reductase, two forms from Pseudomonas (1975), Methods Enzymol., 41B, 343-348.
[Yokota 1981] Yokota, A.; Kitaoka, S. Occurrence and subcellular distribution of enzymes involved in the glycolate pathway and their physiological function in a bleached mutant of Euglena gracilis Z (1981), Agric. Biol. Chem., 45, 15-22.
[Suzuki 1973] Suzuki, S.; Suga, T.; Ninobe, S. Studies on peroxisomes. IV. intracellular localization of NADH2-glyoxylate reductase in rat liver (1973), J. Biochem., 73, 1033-1038.
[Zelitch 1955a] Zelitch, I. Glycolic acid oxidase and glyoxylic acid reductase (1955), Methods Enzymol., 1, 528-535.
[Zelitch 1955b] Zelitch, I. The isolation and action of crystalline glyoxylic acid reductase from tobacco leaves (1955), J. Biol. Chem., 216, 553-575.
[Cerff 1973] Cerff, R. Glyceraldehyde 3-phosphate dehydrogenases and glyoxylate reductase (1973), Plant Physiol., 51, 76-81.
[Bergmeyer 1974] Bergmeyer, H.U.; Gra¯l, M.; Walter, H.E. Glyoxylate reductase (1974), Methods Enzym. Anal. , 3rd Ed. (Bergmeyer, H. U. , ed. ), 2, 126-328.
[Zelitch 1953] Zelitch, I. Oxidation and reduction of glycolic and glyoxylic acids in plants II. glyoxylic acid reductase (1953), J. Biol. Chem., 201, 719-726.
[Giafi 1998] Giafi, C.F.; Rumsby, G. Kinetic analysis and tissue distribution of human D-glycerate dehydrogenase/glyoxylate reductase and its relevance to the diagnosis of primary hyperoxaluria type 2 (1998), Ann. Clin. Biochem., 35, 104-109.
[Rumsby 1999] Rumsby, G.; Cregeen, D.P. Identification and expression of a cDNA for human hydroxypyruvate/glyoxylate reductase (1999), Biochim. Biophys. Acta, 1446, 383-388.
[Givan 1992] Givan, C.V.; Kleczkowski, L.A. The enzymic reduction of glyoxylate and hydroxypyruvate in leaves of higher plants (1992), Plant Physiol., 100, 552-556.
[Betsche 1992] Betsche, T.; Schaller, D.; Melkonian, M. Identification and characteriaztion of glycolate oxidase and related enzymes from the endocyanotic alga Cyanophora paradoxa and from pea leaves (1992), Plant Physiol., 98, 887-893.
[Cregeen 2003] Cregeen, D.P.; Williams, E.L.; Hulton, S.; Rumsby, G. Molecular analysis of the glyoxylate reductase (GRHPR) gene and description of mutations underlying primary hyperoxaluria type 2 (2003), Hum. Mutat., 22, 497.
[Shinoda 2007] Shinoda, T.; Arai, K.; Taguchi, H. A highly specific glyoxylate reductase derived from a formate dehydrogenase (2007), Biochem. Biophys. Res. Commun., 355, 782-787.
[Fauvart 2007] Fauvart, M.; Braeken, K.; Daniels, R.; Vos, K.; Ndayizeye, M.; Noben, J.; Robben, J.; Vanderleyden, J.; Michiels, J. Identification of a novel glyoxylate reductase supports phylogeny-based enzymatic substrate specificity prediction (2007), Biochim. Biophys. Acta, 1774, 1092-1098.
[Hoover 2007] Hoover, G.J.; Van Cauwenberghe, O.R.; Breitkreuz, K.E.; Clark, S.M.; Merrill, A.R.; Shelp, B.J. Characteristics of an Arabidopsis glyoxylate reductase: general biochemical properties and substrate specificity for the recombinant protein, and developmental expression and implications for glyoxylate and succinic semialdehyde metabolism in planta (2007), Can. J. Bot., 85, 883-895.
[Allan 2009] Allan, W.L.; Clark, S.M.; Hoover, G.J.; Shelp, B.J. Role of plant glyoxylate reductases during stress: a hypothesis (2009), Biochem. J., 423, 15-22.
[Nunn 2010] Nunn, C.E.; Johnsen, U.; Schoenheit, P.; Fuhrer, T.; Sauer, U.; Hough, D.W.; Danson, M.J. Metabolism of pentose sugars in the hyperthermophilic archaea Sulfolobus solfataricus and Sulfolobus acidocaldarius (2010), J. Biol. Chem., 285, 33701-33709.
[Ching 2012] Ching, S.L.; Gidda, S.K.; Rochon, A.; van Cauwenberghe, O.R.; Shelp, B.J.; Mullen, R.T. Glyoxylate reductase isoform 1 is localized in the cytosol and not peroxisomes in plant cells (2012), J. Integr. Plant Biol., 54, 152-168.
[Ohshima 2001] Ohshima, T.; Nunoura-Kominato, N.; Kudome, T.; Sakuraba, H. A novel hyperthermophilic archaeal glyoxylate reductase from Thermococcus litoralis. Characterization, gene cloning, nucleotide sequence and expression in Escherichia coli (2001), Eur. J. Biochem., 268, 4740-4747.
[Hoover 2013] Hoover, G.J.; Jorgensen, R.; Rochon, A.; Bajwa, V.S.; Merrill, A.R.; Shelp, B.J. Identification of catalytically important amino acid residues for enzymatic reduction of glyoxylate in plants (2013), Biochim. Biophys. Acta, 1834, 2663-2671.
[Pan 2013] Pan, Y.; Ni, R.; Deng, Q.; Huang, X.; Zhang, Y.; Lu, C.; Li, F.; Huang, D.; He, S.; Chen, B. Glyoxylate reductase/hydroxypyruvate reductase: a novel prognostic marker for hepatocellular carcinoma patients after curative resection (2013), Pathobiology, 80, 155-162.
[Zong 2016] Zong, C.; Nie, X.; Zhang, D.; Ji, Q.; Qin, Y.; Wang, L.; Jiang, D.; Gong, C.; Liu, Y.; Zhou, G. Up regulation of glyoxylate reductase/hydroxypyruvate reductase (GRHPR) is associated with intestinal epithelial cells apoptosis in TNBS-induced experimental colitis (2016), Pathol. Res. Pract., 212, 365-371.
[Liu 2020] Liu, Y.; Guerard, F.; Hodges, M.; Jossier, M. Phosphomimetic T335D mutation of hydroxypyruvate reductase 1 modifies cofactor specificity and impacts Arabidopsis growth in air (2020), Plant Physiol., 183, 194-205 .